MNXR167513: reaction in the MetaNetX namespace

Reaction: 1,3-di-(9Z-octadecenoyl)-glycerol (MNXM124515) + (9Z-octadecenoyl)-sn-glycero-3-phosphocholine (MNXM145537) = 1,2-di-(9Z-octadecenoyl)-sn-glycero-3-phosphocholine (MNXM1364449) + 1-(9Z-octadecenoyl)-sn-glycerol (MNXM1370566)
Not balanced or not checked.

The same reaction in each source database:
- Rhea 38739: 1-(9Z-octadecenoyl)-sn-glycerol + 1,2-di-(9Z-octadecenoyl)-sn-glycero-3-phosphocholine = 1,3-di-(9Z-octadecenoyl)-glycerol + (9Z-octadecenoyl)-sn-glycero-3-phosphocholine
